Glycan: (GalNAc)3 (GlcA)3 (S)5
KEGG glycan G10391

Properties
* Mass: 1556.3
* Composition: (GalNAc)3 (GlcA)3 (S)5

Cross-references
* CCSD
* GlyTouCan: G43250ML
* JCGGDB: JCGG-STR015329
